Caption: Schematic overview of the mevalonate pathway. The scheme illustrates the site of action of statins, metformin and bromodomain and extra-terminal domain inhibitors (see text for details). BET: Bromodomain and extra-terminal domain; AMPK: AMP-activated protein kinase; GG-PP: Geranylgeranyl pyrophosphate.
Paper: Central role of Yes-associated protein and WW-domain-containing transcriptional co-activator with PDZ-binding motif in pancreatic cancer development. Enrique Rozengurt, et al. World J Gastroenterol. 2019 Apr 21;25(15):1797-1816. PMC6478619, F2
Pathway figure: Schematic overview of the mevalonate pathway
